# PaaR regulon

Organism: Ralstonia metallidurans CH34
Source: RegPrecise 3
Regulator type: Transcription factor
Regulation mode: repressor
Size: 11 genes in 3 operons
Method: comparative genomics reconstruction; positions are relative to the first gene's start codon

Regulated operons:
- paaF2. Site: ATTAACCGACCAGTCGGTCGGC at -149 (score 6.1). Genes: paaF2 (Rmet_3162): Enoyl-CoA hydratase (EC 4.2.1.17).
- paaA-paaB-paaC-paaD-paaE-paaW-paaR. Site: ATTGACCGACCGGTCGGTTTAT at -113 (score 6.8). Genes: paaA (Rmet_3369): Phenylacetate-CoA oxygenase, PaaA subunit; paaB (Rmet_3370): Phenylacetate-CoA oxygenase, PaaB subunit; paaC (Rmet_3371): Phenylacetate-CoA oxygenase, PaaC subunit; paaD (Rmet_3372): Phenylacetate-CoA oxygenase, PaaD subunit; paaE (Rmet_3373): Probable phenylacetic acid degradation NADH oxidoreductase paaE (EC 1.-.-.-); paaW (Rmet_3374): Protein of unknown function DUF3658/DUF1835; paaR (Rmet_3375): Transcriptional regulator of phenylacetic acid degradation, TetR family.
- paaF-paaY-paaK. Site: GCCGACCGACTGGTCGGTTAAT at -100 (score 5.8). Genes: paaF (Rmet_3163): Enoyl-CoA hydratase (EC 4.2.1.17); paaY (Rmet_3164): thioesterase superfamily protein; paaK (Rmet_3165): Phenylacetate-coenzyme A ligase (EC 6.2.1.30).

Biological process: Phenylacetic acid degradation
Effector: Phenylacetyl-CoA
Regulator family: TetR
Regulator locus tag: Rmet_3375
Regulog: PaaR - Ralstonia
